Akr1c21 (MGI:MGI:1924587)
Organism: Mus musculus
Type: Gene Ontology causal activity model

Annotated activities:
- Akr1c21 has alcohol dehydrogenase (NADP+) activity [PMID 12562828]
- Akr1c21 acts causally upstream of or within steroid biosynthetic process [PMID 12562828]
- Akr1c21 has steroid dehydrogenase activity, acting on the CH-OH group of donors, NAD or NADP as acceptor [PMID 17034817]